Reaction: 1,2-Diacyl-sn-glycerol(18:1(9Z)/18:2(9Z,12Z)) + phosphate = 1-9-octadecenoyl-2-9,12-octadecadienoyl-sn-glycerol-3-phosphate + H2O
Not balanced or not checked.
Compounds:
- 1,2-Diacyl-sn-glycerol(18:1(9Z)/18:2(9Z,12Z)) (MNXM1091545; biggM:12dgr1819Z182n6)
- phosphate (MNXM9; chebi:43474), HO4P, charge -2, SMILES [H]OP(=O)([O-])[O-]
- 1-9-octadecenoyl-2-9,12-octadecadienoyl-sn-glycerol-3-phosphate (MNXM1093555; biggM:pa1819Z182n6)
- H2O (WATER; mnx:WATER), H2O, charge 0, SMILES [H]O[H]

The same reaction in each source database:
- BiGG: Phosphate + 1,2-Diacyl-sn-glycerol(18:1(9Z)/18:2(9Z,12Z)) = H2O H2O + 1-9-octadecenoyl-2-9,12-octadecadienoyl-sn-glycerol-3-phosphate

Names: Phosphatidate phosphatase(18:1(9Z)/18:2(9Z,12Z))

Source identifiers: BiGG PAPA_OLE_LNA_c
MetaNetX MNXR160285
